Organism: Homo sapiens

Regulation collected from pathway and interaction resources:
Binding partners, no direction known: [this gene product] [HINT, HuRI; PMID 20207735, 25554827, 26260980, 31302938, 31652343, 38604394]; EPS8 [BioGRID, Lit-BM-17; PMID 34391775, 21988832]; RECQL5 [HPRD, SPIKE; PMID 16169070]

Intercellular roles and location: intracellular

Target: ALDH7A1
Identifier: P49419
Protein name: Alpha-aminoadipic semialdehyde dehydrogenase